Signed pathway graph from Reactome. Organism: Homo sapiens.

Ethanol activates or gives rise to (+) TPN; H2O; Ethanal
H+ activates or gives rise to (+) TPN; H2O; Ethanal
TPNH activates or gives rise to (+) TPN; H2O; Ethanal
CYP2E1 activates or gives rise to (+) Ethanal

Genes (1): CYP2E1

Pathway: Cytochrome p450